Ailanthone suppresses the activity of human colorectal cancer cells through the STAT3 signaling pathway
Ailanthone suppresses the activity of human colorectal cancer cells through the STAT3 signaling pathway. Haixiang Ding, et al. Int J Mol Med. 2022 Feb;49(2):21. PMC8722763, F6

Mechanisms involved in the suppressive effects of Ailanthone on the activity of human colorectal cancer cells. Bcl-2, B cell lymphoma-2; Bax, Bcl-2-associated X; JAK, Janus kinase; STAT3, signal transducer and activator of transcription 3; EMT, epithelial-mesenchymal transition.

Possible Homo sapiens genes, matched automatically to the figure's text: BAX, STAT3, CDK1, CDH1, CDH2
Possible Mus musculus genes, matched automatically to the figure's text: Bax, Stat3, Cdk1, Cdh1, Cdh2
